SEED subsystem: tRNA cmo5U synthesis

Functional roles, each with the reactions it catalyses.

Chorismate synthase (EC 4.2.3.5)
  5-O--1-Carboxyvinyl-3-phosphoshikimate => Phosphate + Chorismate (rxn01255)
Shikimate 5-dehydrogenase (EC 1.1.1.25)
  NADP + Shikimate <=> NADPH + H+ + 3-Dehydroshikimate (rxn01740)
Ubiquinone biosynthesis monooxygenase UbiB
  NADPH + O2 + H+ + 2-Octaprenylphenol => H2O + NADP + 2-Octaprenyl-6-hydroxyphenol (rxn03394)
2-octaprenyl-3-methyl-6-methoxy-1,4-benzoquinol hydroxylase (EC 1.14.13.-)
  NADPH + O2 + H+ + 2-Octaprenyl-3-methyl-6-methoxy-1,4-benzoquinone => H2O + NADP + 2-Octaprenyl-3-methyl-5-hydroxy-6-methoxy-1,4-benzoquinone (rxn04139)

Class: Experimental Subsystems > RNA processing and modification